1-phenyl-1,2-propanedione
Oryctolagus cuniculus, Comparative Toxicogenomics Database, MeSH C100349

Interactions in context:
- DHRS11 protein results in increased reduction of 1-phenyl-1,2-propanedione (PMID 30926317)
